Organism: Homo sapiens

Steps (the source gives no order; links and order are inferred where one step's product is used by another):

(1)
Src → Src {active, O4'-phospho-L-tyrosine at 419}
Catalyst: HGF(dimer)/MET(dimer) {active, form 2} [integral to membrane]
Where:
  HGF(dimer)/MET(dimer) {active, form 2} = complex of 2 MET receptor Beta {O4'-phospho-L-tyrosine at 1003, O4'-phospho-L-tyrosine at 1234, O4'-phospho-L-tyrosine at 1235, O4'-phospho-L-tyrosine at 1349, O4'-phospho-L-tyrosine at 1356}, HGF (dimer), 2 MET receptor Alpha
PMID: 15601859, 12447393, 11532961, 11836526
Next: step 11, step 19, step 3, step 7, step 14, step 12, step 6

(2)
Src → Src {active, O4'-phospho-L-tyrosine at 419}
Catalyst: EGFR/EGFR/EGF/EGF {active, form 4} [integral to membrane]
Where:
  EGFR/EGFR/EGF/EGF {active, form 4} = complex of 2 EGF, 2 EGFR {O4'-phospho-L-tyrosine at 1016, O4'-phospho-L-tyrosine at 1069, O4'-phospho-L-tyrosine at 1092, O4'-phospho-L-tyrosine at 1110, O4'-phospho-L-tyrosine at 1172, O4'-phospho-L-tyrosine at 1197}
PMID: 18057010
Next: step 11, step 19, step 3, step 7, step 14, step 12, step 6

(3)
ARF6/GDP {inactive, form 1} + GTP → GDP + Arf6/GTP {active} [cell-cell junction]
Catalyst: Src {active, O4'-phospho-L-tyrosine at 419}
Where:
  ARF6/GDP {inactive, form 1} = complex of Arf6, GDP
  Arf6/GTP {active} = complex of Arf6, GTP
PMID: 11532961
Next: step 4

(4) Transport with reaction
NME1 [cytoplasm] → NME1 {active} [cell-cell junction]
Catalyst: Arf6/GTP {active} [cell-cell junction]
PMID: 12447393
Next: step 5

(5)
Dynamin 2/GDP {inactive} [cell-cell junction] + GTP → GDP + Dynamin 2/GTP {active} [cell-cell junction]
Catalyst: NME1 {active} [cell-cell junction]
Where:
  Dynamin 2/GDP {inactive} = complex of Dynamin 2 (DNM2), GDP
  Dynamin 2/GTP {active} = complex of Dynamin 2 (DNM2), GTP
PMID: 12447393
Next: step 18

(6)
RAB5/GDP {inactive} [early endosome] + GTP → RAB5/GTP {active, form 1} + GDP
Catalyst: Src {active, O4'-phospho-L-tyrosine at 419}
Where:
  RAB5/GDP {inactive} = complex of GDP, RAB5 (RAB5A)
  RAB5/GTP {active, form 1} = complex of RAB5 (RAB5A), GTP
PMID: 15601859
Next: step 18

(7) Complex assembly
E-cadherin/Ca2+/beta catenin/alpha catenin/p120 catenin {form 1} [cell-cell junction] → E-cadherin/Ca2+/p120 catenin {form 2} [integral to membrane] + alpha catenin (CTNNA1) [cytoplasm] + beta catenin (CTNNB1) {O4'-phospho-L-tyrosine at 86, O4'-phospho-L-tyrosine at 654} [cytoplasm]
Catalyst: Src {active, O4'-phospho-L-tyrosine at 419}
Where:
  E-cadherin/Ca2+/beta catenin/alpha catenin/p120 catenin {form 1} = complex of p120 catenin (CTNND1), E-cadherin (CDH1), Ca2+, alpha catenin (CTNNA1), beta catenin (CTNNB1)
  E-cadherin/Ca2+/p120 catenin {form 2} = complex of p120 catenin (CTNND1), E-cadherin (CDH1), Ca2+
PMID: 10593980, 20840866, 11279024, 12571228, 11836526
Next: step 8, step 9

(8)
beta catenin (CTNNB1) {O4'-phospho-L-tyrosine at 86, O4'-phospho-L-tyrosine at 654} → beta catenin (CTNNB1)
Location: cytoplasm
Catalyst: SHP1 (PTPN6) {active}
Activators (+): the process protein tyrosine phosphatase activity
PMID: 20840866, 12571228
Next: step 58

(9) Transport
beta catenin (CTNNB1) {O4'-phospho-L-tyrosine at 86, O4'-phospho-L-tyrosine at 654} [cytoplasm] → beta catenin (CTNNB1) {O4'-phospho-L-tyrosine at 86, O4'-phospho-L-tyrosine at 654} [nucleus]
PMID: 16489032, 10593980, 20840866
Next: step 10

(10)
Inputs: beta catenin (CTNNB1) {O4'-phospho-L-tyrosine at 86, O4'-phospho-L-tyrosine at 654}
Location: nucleus

(11)
HGS → HGS {active} [early endosome]
Catalyst: Src {active, O4'-phospho-L-tyrosine at 419}
PMID: 15601859
Next: step 21

(12) Complex assembly
E-cadherin/Ca2+/gamma catenin/alpha catenin/p120 catenin [cell-cell junction] → E-cadherin (CDH1) [integral to membrane] + gamma catenin (JUP) {O4'-phospho-L-tyrosine at 643} [cytoplasm] + Ca2+ + p120 catenin (CTNND1) [cytoplasm] + alpha catenin (CTNNA1) [cytoplasm]
Catalyst: Src {active, O4'-phospho-L-tyrosine at 419}
Where:
  E-cadherin/Ca2+/gamma catenin/alpha catenin/p120 catenin = complex of p120 catenin (CTNND1), gamma catenin (JUP), E-cadherin (CDH1), Ca2+, alpha catenin (CTNNA1)
PMID: 8081883, 14517306
Next: step 13

(13) Complex assembly
desmoplakin (DSP) + gamma catenin (JUP) {O4'-phospho-L-tyrosine at 643} [cytoplasm] → desmoplakin/gamma catenin
Where:
  desmoplakin/gamma catenin = complex of gamma catenin (JUP) {O4'-phospho-L-tyrosine at 643}, desmoplakin (DSP)
PMID: 8081883, 14517306

(14)
Tiam1 → Tiam1 {O4'-phospho-L-tyrosine at 384}
Location: cell-cell junction
Catalyst: Src {active, O4'-phospho-L-tyrosine at 419}
PMID: 19285946

(15) Complex assembly
E-cadherin/Ca2+/beta catenin-gamma catenin/alpha catenin/p120 catenin {form 1} [cell-cell junction] → sE-cad (CDH1) [extracellular region] + E-cad-CTF1/beta catenin-gamma catenin/alpha catenin/p120 catenin [integral to membrane] + Ca2+
Catalyst: MMP7 {active}
Where:
  E-cadherin/Ca2+/beta catenin-gamma catenin/alpha catenin/p120 catenin {form 1} = complex of p120 catenin (CTNND1), E-cadherin (CDH1), Ca2+, beta catenin-gamma catenin, alpha catenin (CTNNA1)
  beta catenin-gamma catenin = any of beta catenin (CTNNB1), gamma catenin (JUP)
  E-cad-CTF1/beta catenin-gamma catenin/alpha catenin/p120 catenin = complex of p120 catenin (CTNND1), E-cad-CTF1 (CDH1), beta catenin-gamma catenin, alpha catenin (CTNNA1)
PMID: 3611200, 20628524, 11112695, 18478055
Next: step 23

(16) Complex assembly
E-cadherin/Ca2+/beta catenin-gamma catenin/alpha catenin/p120 catenin {form 1} [cell-cell junction] → sE-cad (CDH1) [extracellular region] + E-cad-CTF1/beta catenin-gamma catenin/alpha catenin/p120 catenin [integral to membrane] + Ca2+
Catalyst: ADAM10 {active} [integral to membrane]
PMID: 3611200, 16777847, 19603142, 18478055, 15958533
Next: step 23

(17) Complex assembly
E-cadherin/Ca2+/beta catenin/alpha catenin/p120 catenin {form 2} [cell-cell junction] → E-cadherin/beta catenin/alpha catenin {form 1} [integral to membrane] + Ca2+ + p120 catenin (CTNND1) [cytoplasm]
Activators (+): the process protein tyrosine phosphatase activity
Where:
  E-cadherin/Ca2+/beta catenin/alpha catenin/p120 catenin {form 2} = complex of p120 catenin (CTNND1) {O-phospho-L-serine, O-phospho-L-threonine at 310, O-phospho-L-threonine at 916}, beta catenin (CTNNB1), E-cadherin (CDH1), Ca2+, alpha catenin (CTNNA1)
  E-cadherin/beta catenin/alpha catenin {form 1} = complex of beta catenin (CTNNB1), E-cadherin (CDH1), alpha catenin (CTNNA1)
PMID: 17719574, 16399075, 10629228, 14610055, 12427869
Next: step 18, step 33

(18) Transport
E-cadherin/beta catenin/alpha catenin {form 1} [integral to membrane] → E-cadherin/beta catenin/alpha catenin {form 1} [early endosome]
Catalyst: Dynamin 2/GTP {active} [cell-cell junction] | RAB5/GTP {active, form 1}
PMID: 18331728, 15601859, 12447393, 11532961
Next: step 19

(19) Complex assembly
E-cadherin/beta catenin/alpha catenin {form 1} [early endosome] → E-cadherin/beta catenin {form 3} [early endosome] + alpha catenin (CTNNA1) [cytoplasm]
Catalyst: Src {active, O4'-phospho-L-tyrosine at 419}
Where:
  E-cadherin/beta catenin {form 3} = complex of E-cadherin (CDH1) {O4'-phospho-L-tyrosine at 755, O4'-phospho-L-tyrosine at 756}, beta catenin (CTNNB1)
PMID: 15601859, 11836526
Next: step 20

(20)
E-cadherin/beta catenin {form 3} → E-cadherin/beta catenin {form 2}
Location: early endosome
Catalyst: HAKAI (CBLL1) {active, phosphorylated residue}
Where:
  E-cadherin/beta catenin {form 2} = complex of beta catenin (CTNNB1), E-cadherin (CDH1) {ubiquitination, O4'-phospho-L-tyrosine at 755, O4'-phospho-L-tyrosine at 756}
PMID: 15601859, 11836526
Next: step 21

(21) Transport
E-cadherin/beta catenin {form 2} [early endosome] → E-cadherin/beta catenin {form 2} [lysosome]
Catalyst: RAB7/GTP {active, form 1} | HGS {active} [early endosome]
Where:
  RAB7/GTP {active, form 1} = complex of GTP, RAB7 (RAB7A)
PMID: 15601859, 18057010, 16143105

(22) Complex assembly
E-cadherin/Ca2+/beta catenin-gamma catenin/alpha catenin/p120 catenin {form 1} [cell-cell junction] → sE-cad (CDH1) [extracellular region] + E-cad-CTF1/beta catenin-gamma catenin/alpha catenin/p120 catenin [integral to membrane] + Ca2+
Catalyst: MMP3 {active}
PMID: 3611200, 11112695
Next: step 23

(23) Complex assembly
E-cad-CTF1/beta catenin-gamma catenin/alpha catenin/p120 catenin [integral to membrane] → beta catenin-gamma catenin [cytoplasm] + E-cad-CTF2/p120 catenin [cytoplasm] + alpha catenin (CTNNA1) [cytoplasm]
Catalyst: Gamma Secretase {active}
Where:
  E-cad-CTF2/p120 catenin = complex of p120 catenin (CTNND1), E-cad-CTF2 (CDH1)
PMID: 11953314, 19008223, 18356166, 15958533, 18632982
Next: step 28, step 25

(24) Complex assembly
E-cadherin/Ca2+/beta catenin-gamma catenin/alpha catenin/p120 catenin {form 1} [cell-cell junction] → beta catenin-gamma catenin [cytoplasm] + E-cad-CTF2/p120 catenin [cytoplasm] + sEcad-NTF2 (NUTF2) + alpha catenin (CTNNA1) [cytoplasm]
Catalyst: Gamma Secretase {active}
PMID: 11953314
Next: step 28, step 25

(25) Transport
E-cad-CTF2/p120 catenin [cytoplasm] → E-cad-CTF2/p120 catenin [nucleus]
PMID: 18356166
Next: step 26

(26) Complex assembly
E-cad-CTF2/p120 catenin + Kaiso (ZBTB33) {active} → E-cad-CTF2/p120 catenin/Kaiso {active}
Location: nucleus
Where:
  E-cad-CTF2/p120 catenin/Kaiso {active} = complex of p120 catenin (CTNND1), E-cad-CTF2 (CDH1), Kaiso (ZBTB33) {inactive}
PMID: 18356166
Next: step 27

(27) Gene expression
Product: MMP7
Activators (+): E-cad-CTF2/p120 catenin/Kaiso {active} [nucleus]
Negative regulators: Kaiso (ZBTB33) {active} [nucleus]
PMID: 18356166, 12087177

(28) Complex assembly
E-cad-CTF2/p120 catenin → E-cad-CTF2 (CDH1) + p120 catenin (CTNND1)
Location: cytoplasm
PMID: 18356166
Next: step 29

(29)
E-cad-CTF2 (CDH1) → E-cad-CTF3 (CDH1)
Location: cytoplasm
Catalyst: caspase 3 (cleaved) (CASP3) {active}
PMID: 11076937

(30)
HRAS/GDP {inactive} + GTP → GDP + HRAS/GTP {active}
Catalyst: HGF(dimer)/MET(dimer) {active, form 2} [integral to membrane]
Where:
  HRAS/GDP {inactive} = complex of GDP, HRAS
  HRAS/GTP {active} = complex of HRAS, GTP
PMID: 16423831
Next: step 31

(31)
RIN2 → RIN2 {active}
Catalyst: HRAS/GTP {active}
PMID: 16423831
Next: step 32

(32)
RAB5/GDP {inactive} + GTP → GDP + RAB5/GTP {active, form 1} [cell-cell junction]
Catalyst: RIN2 {active}
PMID: 16423831
Next: step 33

(33) Transport with reaction
E-cadherin/beta catenin/alpha catenin {form 1} [integral to membrane] + HGF(dimer)/MET(dimer) {active, form 2} [integral to membrane] → HGF(dimer)/MET(dimer) [early endosome] + E-cadherin/beta catenin/alpha catenin {form 1} [cytoplasmic vesicle]
Catalyst: RAB5/GTP {active, form 1} [cell-cell junction]
Where:
  HGF(dimer)/MET(dimer) = complex of 2 MET receptor Beta {O4'-phospho-L-tyrosine at 1003, O4'-phospho-L-tyrosine at 1234, O4'-phospho-L-tyrosine at 1235, O4'-phospho-L-tyrosine at 1349, O4'-phospho-L-tyrosine at 1356}, HGF (dimer), 2 MET receptor Alpha
PMID: 16423831

(34)
RAC1/GDP {inactive, form 1} + GTP → RAC1/GTP {active, form 1} [plasma membrane] + GDP
Catalyst: EGFR/EGFR/EGF/EGF {active, form 1} [integral to membrane]
Where:
  RAC1/GDP {inactive, form 1} = complex of Rac1, GDP
  RAC1/GTP {active, form 1} = complex of Rac1, GTP
  EGFR/EGFR/EGF/EGF {active, form 1} = complex of 2 EGFR {active, O4'-phospho-L-tyrosine at 1092, O4'-phospho-L-tyrosine at 1110}, 2 EGF
PMID: 17502486
Next: step 35

(35) Complex assembly
E-cadherin/Ca2+/beta catenin/alpha catenin/p120 catenin {form 1} [cell-cell junction] → E-cadherin/beta catenin/p120ctn [cytoplasmic vesicle] + Ca2+ + alpha catenin (CTNNA1) [cytoplasm]
Catalyst: RAC1/GTP {active, form 1} [plasma membrane]
Where:
  E-cadherin/beta catenin/p120ctn = complex of p120 catenin (CTNND1), beta catenin (CTNNB1), E-cadherin (CDH1)
PMID: 17502486
Next: step 36

(36) Transport
E-cadherin/beta catenin/p120ctn [cytoplasmic vesicle] → E-cadherin/beta catenin/p120ctn [integral to membrane]
Catalyst: SNX1
PMID: 17502486

(37) Complex assembly
N-cadherin/Ca2+/p120 catenin/beta catenin/alpha catenin [cell-cell junction] → beta catenin (CTNNB1) {O4'-phospho-L-tyrosine at 142} [cytoplasm] + alpha catenin (CTNNA1) [cytoplasm] + N-cadherin/Ca2+/p120 catenin [cell-cell junction]
Catalyst: HGF(dimer)/MET(dimer) {active, form 2} [integral to membrane]
Where:
  N-cadherin/Ca2+/p120 catenin/beta catenin/alpha catenin = complex of p120 catenin (CTNND1), Ca2+, N-cadherin (CDH2), alpha catenin (CTNNA1), beta catenin (CTNNB1)
  N-cadherin/Ca2+/p120 catenin = complex of p120 catenin (CTNND1), Ca2+, N-cadherin (CDH2)
PMID: 18664491
Next: step 45

(38) Complex assembly
N-cadherin/Ca2+/p120 catenin/beta catenin-gamma catenin/alpha catenin [cell-cell junction] → N-cad-CTF1/beta catenin-gamma catenin/alpha catenin/p120 catenin [integral to membrane] + sN-cad (CDH2) [extracellular region] + Ca2+
Catalyst: ADAM10 {active} [integral to membrane]
Where:
  N-cadherin/Ca2+/p120 catenin/beta catenin-gamma catenin/alpha catenin = complex of p120 catenin (CTNND1), Ca2+, beta catenin-gamma catenin, N-cadherin (CDH2), alpha catenin (CTNNA1)
  N-cad-CTF1/beta catenin-gamma catenin/alpha catenin/p120 catenin = complex of p120 catenin (CTNND1), beta catenin-gamma catenin, alpha catenin (CTNNA1), N-cad-CTF1 (CDH2)
PMID: 20735983, 15692570, 16687212
Next: step 39

(39) Complex assembly
N-cad-CTF1/beta catenin-gamma catenin/alpha catenin/p120 catenin [integral to membrane] → beta catenin-gamma catenin [cytoplasm] + N-cad-CTF2 (CDH2) [cytoplasm] + p120 catenin (CTNND1) [cytoplasm] + alpha catenin (CTNNA1) [cytoplasm]
Catalyst: Gamma Secretase {active}
PMID: 16707106, 13678586, 16687212
Next: step 40, step 41

(40)
Negative regulators: N-cad-CTF2 (CDH2) [cytoplasm]
PMID: 16707106

(41) Complex assembly
N-cad-CTF2 (CDH2) + CBP (CREBBP) → N-cad-CTF2/Cbp
Location: cytoplasm
Where:
  N-cad-CTF2/Cbp = complex of CBP (CREBBP), N-cad-CTF2 (CDH2)
PMID: 13678586

(42) Complex assembly
E-cadherin/Ca2+/beta catenin/alpha catenin/p120 catenin {form 1} [cell-cell junction] → E-cadherin/Ca2+/p120 catenin {form 2} [cell-cell junction] + alpha catenin (CTNNA1) [cytoplasm] + beta catenin (CTNNB1) {O4'-phospho-L-tyrosine at 654} [cytoplasm]
Catalyst: EGFR/EGFR/EGF/EGF {active, form 4} [integral to membrane]
PMID: 8081883, 7962096, 14517306
Next: step 50, step 48

(43) Complex assembly
E-cadherin/Ca2+/beta catenin/alpha catenin/p120 catenin {form 1} [cell-cell junction] → E-cadherin/Ca2+/p120 catenin {form 2} [cell-cell junction] + beta catenin (CTNNB1) {O4'-phospho-L-tyrosine at 142} [cytoplasm] + alpha catenin (CTNNA1) [cytoplasm]
Catalyst: Fer-Fyn {active}
PMID: 12640114, 14517306, 19166962
Next: step 45

(44) Complex assembly
E-cadherin/Ca2+/beta catenin/alpha catenin/p120 catenin {form 1} [cell-cell junction] → E-cadherin/Ca2+/p120 catenin {form 1} [integral to membrane] + beta catenin (CTNNB1) {O4'-phospho-L-tyrosine at 142} [cytoplasm] + alpha catenin (CTNNA1) [cytoplasm]
Catalyst: HGF(dimer)/MET(dimer) {active, form 2} [integral to membrane]
Where:
  E-cadherin/Ca2+/p120 catenin {form 1} = complex of E-cadherin (CDH1) {O4'-phospho-L-tyrosine at 755, O4'-phospho-L-tyrosine at 756}, p120 catenin (CTNND1), Ca2+
PMID: 15371335
Next: step 45

(45) Transport
beta catenin (CTNNB1) {O4'-phospho-L-tyrosine at 142} [cytoplasm] → beta catenin (CTNNB1) {O4'-phospho-L-tyrosine at 142} [nucleus]
PMID: 18664491, 15371335
Next: step 46, axonogenesis

(46)
Inputs: beta catenin (CTNNB1) {O4'-phospho-L-tyrosine at 142}
Location: nucleus
PMID: 17618275, 15371335, 19141652

(47) Complex assembly
E-cadherin/Ca2+/beta catenin/alpha catenin/p120 catenin {form 1} [cell-cell junction] → E-cadherin/Ca2+/p120 catenin {form 2} [cell-cell junction] + alpha catenin (CTNNA1) [cytoplasm] + beta catenin (CTNNB1) {O4'-phospho-L-tyrosine at 654} [cytoplasm]
Catalyst: RET/GFRalpha1/GDNF {active} [integral to membrane]
Where:
  RET/GFRalpha1/GDNF {active} = complex of 2 RET {O4'-phospho-L-tyrosine at 806, O4'-phospho-L-tyrosine at 809, O4'-phospho-L-tyrosine at 900, O4'-phospho-L-tyrosine at 905, O4'-phospho-L-tyrosine at 981, O4'-phospho-L-tyrosine at 1015, O4'-phospho-L-tyrosine at 1062}, 2 GDNF, 2 GFRalpha1 (GFRA1)
PMID: 18316596
Next: step 50, step 48

(48) Transport
beta catenin (CTNNB1) {O4'-phospho-L-tyrosine at 654} [cytoplasm] → beta catenin (CTNNB1) {O4'-phospho-L-tyrosine at 654} [nucleus]
PMID: 18664491, 17318191, 13679048, 11279024
Next: step 49

(49)
Inputs: beta catenin (CTNNB1) {O4'-phospho-L-tyrosine at 654}
Location: nucleus
PMID: 18664491, 17318191, 13679048, 11279024

(50)
Negative regulators: beta catenin (CTNNB1) {O4'-phospho-L-tyrosine at 654} [cytoplasm]
PMID: 12640114, 17318191

(51) Complex assembly
N-cadherin/Ca2+/p120 catenin/beta catenin/alpha catenin [cell-cell junction] → N-cadherin/p120 catenin [integral to membrane] + beta catenin (CTNNB1) {O4'-phospho-L-tyrosine at 489} [cytoplasm] + Ca2+ + alpha catenin (CTNNA1) [cytoplasm]
Catalyst: Slit/Robo/c-Abl/Cables {active}
Where:
  N-cadherin/p120 catenin = complex of p120 catenin (CTNND1), N-cadherin (CDH2)
  Slit/Robo/c-Abl/Cables {active} = complex of Slit (SLIT1), Robo (ROBO1), c-Abl (ABL1) {active}, Cables (CABLES1)
PMID: 17618275, 12360290
Next: step 52

(52) Transport
beta catenin (CTNNB1) {O4'-phospho-L-tyrosine at 489} [cytoplasm] → beta catenin (CTNNB1) {O4'-phospho-L-tyrosine at 489} [nucleus]
PMID: 17618275
Next: step 53

(53)
Inputs: beta catenin (CTNNB1) {O4'-phospho-L-tyrosine at 489}
Location: nucleus
PMID: 17618275

(54) Complex assembly
E-cadherin/Ca2+/beta catenin/alpha catenin/p120 catenin {form 1} [cell-cell junction] + IGF-1R heterotetramer/IGF2 {active} → IGF-1R heterotetramer/IGF2 {active} [cytoplasmic vesicle] + E-cadherin (CDH1) [early endosome] + Ca2+ + alpha catenin (CTNNA1) [cytoplasm] + beta catenin (CTNNB1) [cytoplasm]
Where:
  IGF-1R heterotetramer/IGF2 {active} = complex of IGF2, 2 IGF-1R alpha (IGF1R), 2 IGF-IR beta (IGF1R)
PMID: 11526479
Next: step 58

(55) Complex assembly
N-cadherin/Ca2+/p120 catenin/beta catenin/alpha catenin [cell-cell junction] → beta catenin/alpha catenin [cytoplasm] + N-cadherin/Ca2+/p120 catenin [cell-cell junction]
Where:
  beta catenin/alpha catenin = complex of beta catenin (CTNNB1) {O4'-phospho-L-tyrosine at 654}, alpha catenin (CTNNA1)
PMID: 15226396, 9786960, 17553425, 12377785
Next: step 56

(56)
beta catenin/alpha catenin → beta catenin/alpha catenin
Location: cytoplasm
Catalyst: PTP1B (PTPN1) {active, O4'-phospho-L-tyrosine at 152}
Activators (+): the process protein tyrosine phosphatase activity
PMID: 15226396, 9786960, 17553425, 12377785

(57) Complex assembly
E-cadherin/Ca2+/beta catenin/alpha catenin/p120 catenin {form 1} [cell-cell junction] → E-cadherin/Ca2+/p120 catenin {form 2} [cell-cell junction] + alpha catenin (CTNNA1) [cytoplasm] + beta catenin (CTNNB1) [cytoplasm]
Catalyst: G12 family/GTP {active}
Where:
  G12 family/GTP {active} = complex of G12 family, GTP
  G12 family = any of G13 (GNA13), G12 (GNA12)
PMID: 11136230
Next: step 58

(58)
Inputs: beta catenin (CTNNB1)
Location: cytoplasm

(59) Complex assembly
E-cadherin/Ca2+/beta catenin/alpha catenin/p120 catenin {form 1} [cell-cell junction] + FGFR1-FGF complex {active} → FGFR1-FGF complex [early endosome] + E-cadherin/beta catenin {form 1} [early endosome] + p120 catenin (CTNND1) [cytoplasm] + Ca2+ + alpha catenin (CTNNA1) [cytoplasm]
Where:
  FGFR1-FGF complex {active} = any of FGFR1c-FGF complex, FGFR1b-FGF complex
  FGFR1c-FGF complex = any of FGFR1c/FGF1, FGFR1c/FGF5, FGFR1c/FGF2, FGFR1c/FGF6, FGFR1c/FGF4
  FGFR1b-FGF complex = any of FGFR1b/FGF2, FGFR1b/FGF3, FGFR1b/FGF1, FGFR1b/FGF10
  FGFR1-FGF complex = any of FGFR1c-FGF complex, FGFR1b-FGF complex
  E-cadherin/beta catenin {form 1} = complex of beta catenin (CTNNB1), E-cadherin (CDH1)
PMID: 15509650
Next: step 60

(60)
Negative regulators: FGFR1-FGF complex [early endosome]
PMID: 15509650

(61) Complex assembly
N-cadherin/Ca2+/p120 catenin/beta catenin/alpha catenin [cell-cell junction] → beta catenin/alpha catenin [actin cytoskeleton] + N-cadherin/Ca2+/p120 catenin [cell-cell junction]
Catalyst: BDNF (dimer)/TRKB {active, form 2} [integral to membrane]
Where:
  BDNF (dimer)/TRKB {active, form 2} = complex of 2 BDNF, 2 TRKB (NTRK2) {O4'-phospho-L-tyrosine at 576, O4'-phospho-L-tyrosine at 702, O4'-phospho-L-tyrosine at 706, O4'-phospho-L-tyrosine at 707, O4'-phospho-L-tyrosine at 817}
PMID: 18664491
Next: axonogenesis

(62)
IQGAP1 [cytoplasm] + E-cadherin/Ca2+/beta catenin/alpha catenin/p120 catenin {form 1} [cell-cell junction] → E-cadherin/Ca2+/beta catenin/IQGAP1/p120 catenin [integral to membrane] + alpha catenin (CTNNA1) [cytoplasm]
Negative regulators: RAC1-CDC42/GTP/IQGAP1 [cell-cell junction]
Where:
  E-cadherin/Ca2+/beta catenin/IQGAP1/p120 catenin = complex of p120 catenin (CTNND1), IQGAP1, beta catenin (CTNNB1), E-cadherin (CDH1), Ca2+
  RAC1-CDC42/GTP/IQGAP1 = complex of GTP, RAC1-CDC42, IQGAP1
  RAC1-CDC42 = any of Rac1, CDC42
PMID: 10473551, 9694656

(63)
E-cadherin/Ca2+/beta catenin/alpha catenin/p120 catenin {form 2} → E-cadherin/Ca2+/beta catenin/alpha catenin/p120 catenin {form 3}
Location: cell-cell junction
Catalyst: Fyn {active, O4'-phospho-L-tyrosine at 420}
Where:
  E-cadherin/Ca2+/beta catenin/alpha catenin/p120 catenin {form 3} = complex of beta catenin (CTNNB1), p120 catenin (CTNND1) {O-phospho-L-serine, O4'-phospho-L-tyrosine at 96, O4'-phospho-L-tyrosine at 112, O4'-phospho-L-tyrosine at 217, O4'-phospho-L-tyrosine at 228, O-phospho-L-threonine at 310, O-phospho-L-threonine at 916}, E-cadherin (CDH1), Ca2+, alpha catenin (CTNNA1)
PMID: 17194753

(64)
Inputs: beta catenin-gamma catenin
Location: cytoplasm
PMID: 10488109

(65) Complex assembly
E-cadherin/Ca2+/beta catenin-gamma catenin/alpha catenin/p120 catenin {form 1} [cell-cell junction] → beta catenin-gamma catenin [cytoplasm] + E-cadherin cytoplasmic tail (CDH1) [cytoplasm] + p120 catenin (CTNND1) [cytoplasm] + alpha catenin (CTNNA1) [cytoplasm] + E-cad-97kDa EC (CDH1) [integral to membrane]
Catalyst: MEP1B {active} [integral to membrane]
PMID: 18478055

Genes (50): ABL1, ADAM10, ARF6, BDNF, CABLES1, CASP3, CBLL1, CDC42, CDH1, CDH2, CREBBP, CTNNA1, CTNNB1, CTNND1, DNM2, DSP, EGF, EGFR, FER, FYN, GDNF, GFRA1, GNA12, GNA13, HGS, HRAS, IGF1R, IGF2, IQGAP1, JUP, MEP1B, MET, MMP3, MMP7, NME1, NTRK2, NUTF2, PTPN1, PTPN6, RAB5A, RAB7A, RAC1, RET, RIN2, ROBO1, SLIT1, SNX1, SRC, TIAM1, ZBTB33

These steps make up the pathway: Posttranslational regulation of adherens junction stability and dissassembly
NCI-Nature Pathway Interaction Database ajdiss_2pathway

Outcomes:
- axonogenesis: activators (+): beta catenin/alpha catenin
- axonogenesis: activators (+): beta catenin (CTNNB1) {O4'-phospho-L-tyrosine at 142}